Pyridoxine 5'-phosphate biosynthesis in Mycobacterium tuberculosis (strain ATCC 25618 / H37Rv)

Class: Cofactor biosynthesis

Sub-pathway: pyridoxine 5'-phosphate from D-erythrose 4-phosphate
Step 3 of 5: Phosphoserine aminotransferase, gene serC (Rv0884c), UniProt P9WQ73, EC 2.6.1.52
  O-phospho-L-serine + 2-oxoglutarate = 3-phosphooxypyruvate + L-glutamate [RHEA:14329]
  4-(phosphooxy)-L-threonine + 2-oxoglutarate = (R)-3-hydroxy-2-oxo-4-phosphooxybutanoate + L-glutamate [RHEA:16573]
  Cofactors: pyridoxal 5'-phosphate
  Location: Cytoplasm
